Pathway figure: The metabolite profile of the carnitine metabolism pathway
Paper: Metabolomic profile of diet-induced obesity mice in response to humanin and small humanin-like peptide 2 treatment. Hemal H. Mehta, et al. Metabolomics. 2019;15(6):88. PMC6554247, F6

Caption: The metabolite profile of the carnitine metabolism pathway. The schematic diagram of the pathway. Yellow box indicates metabolite not measured in the metabolomic discovery, green box indicates metabolite measured but did not change in response to peptide treatment, blue box indicates metabolite that was down-regulated compared to control
